MNXR193460: inositol phosphorylceramide synthase

Reaction: a ceramide (MNXM1106782) + phosphatidylinositol 40:3(1-) (MNXM730327) = an inositol-phosphoceramide (MNXM1134446) + a 1,2-diacyl-sn-glycerol (MNXM738562)
Mass and charge balanced.
EC numbers: 2.7.1.227 (inositol phosphorylceramide synthase)

The same reaction in each source database:
- MetaCyc RXN-21845: a 1-phosphatidyl-1D-myo-inositol + a ceramide => a 1,2-diacyl-sn-glycerol + an inositol-phosphoceramide
